21-Hydroxysteroids (cpd21919) in ModelSEED biochemistry

formula C21H33O2R, charge 0; SMILES *C1CCC2(C)C(CCC3C2CCC2(C)C(C(=O)CO)CCC32)C1

Synonyms: a 21-hydroxy-C21-steroid; a 21-hydroxysteroid

MetaCyc 21-Hydroxysteroids

Formed in:
- O2 + Donor-H2 + Steroids <=> H2O + 21-Hydroxysteroids + Acceptor (rxn27216, EC 1.14.99.10)
- O2 + Reduced flavin + C21-Steroids <=> H2O + H+ + Flavin + 21-Hydroxysteroids (rxn43868, EC 1.14.14.16)